FBXO17: innate immunity interactions
Curated in InnateDB. Organism: Homo sapiens.

CUL1 physically associates with FBXO17 (physical association). anti tag coimmunoprecipitation, epithelial cell, embryonic kidney cell line, PMID 21145461